Rv3488 regulon
Mycobacterium tuberculosis H37Rv, CoryneRegNet 7

Regulator gene: hypothetical protein

Activated targets (2):
- Rv2983, 2-phospho-L-lactate guanylyltransferase: site CGCCGATGTCGTCGGCACCGA, experimental (Minch et al. 2015), PMID 25581030
- Rv3488, hypothetical protein: site AGCCGATATCGGCTTGG, experimental (Minch et al. 2015), PMID 25581030

Repressed targets (3):
Operon starting at Rv0153c
  - fadE2 (Rv0154c), acyl-CoA dehydrogenase FadE2: site GCCGACGTCGTTGTCA, experimental (Minch et al. 2015), PMID 25581030
- vapB14 (Rv1952), antitoxin VapB14: site GCGATATCGTCATCTCCGATG, experimental (Minch et al. 2015), PMID 25581030
- dnaG (Rv2343c), DNA primase: site CGAGGATGTCGTCGGCGACTAT, experimental (Minch et al. 2015), PMID 25581030
